Pathway figure: Green tea modulates the various cell signalling pathways in cancer
Paper: Implications of Green Tea and Its Constituents in the Prevention of Cancer via the Modulation of Cell Signalling Pathway. Arshad H. Rahmani, et al. Biomed Res Int. 2015;2015:925640. PMC4419223, F3
Automatic matches of the figure's words to Homo sapiens gene names (unchecked): TNF, PTEN, LOX, BAX
Automatic matches of the figure's words to Mus musculus gene names (unchecked): Tnf, Pten, Lox, Bc1, Bax
